Organism: Homo sapiens
Source: UbiBrowser, known E3 ligase substrates

Substrates (2):
- FBH1 (F-box DNA helicase 1)
- RAD51 (RAD51 recombinase): PMID 25585578

E3 family: F-box
E3 ubiquitin ligase: FBXO18 (F-box DNA helicase 1)
